Organism: Alkaliphilus metalliredigens (strain QYMF)

Member: Cobyric acid synthase, gene cobQ (Amet_3616), UniProt A6TU70
  Function: Catalyzes amidations at positions B, D, E, and G on adenosylcobyrinic A,C-diamide. NH(2) groups are provided by glutamine, and one molecule of ATP is hydrogenolyzed for each amidation.
  Evidence for the pathway: by sequence model

Sub-pathway: cob(II)yrinate a,c-diamide from sirohydrochlorin (anaerobic route)
Step 6 of 10: Cobalt-precorrin-5B C(1)-methyltransferase, gene cbiD (Amet_0070), UniProt A6TJE5, EC 2.1.1.195
  Co-precorrin-5B + S-adenosyl-L-methionine = Co-precorrin-6A + S-adenosyl-L-homocysteine [RHEA:26285]
  Evidence for the pathway: by sequence model

Sub-pathway: adenosylcobalamin from cob(II)yrinate a,c-diamide
Step 7 of 7: Adenosylcobinamide-GDP ribazoletransferase, gene cobS (Amet_3621), UniProt A6TU75, EC 2.7.8.26
  alpha-ribazole + adenosylcob(III)inamide-GDP = adenosylcob(III)alamin + GMP + H(+) [RHEA:16049]
  alpha-ribazole 5'-phosphate + adenosylcob(III)inamide-GDP = adenosylcob(III)alamin 5'-phosphate + GMP + H(+) [RHEA:23560]
  Cofactors: Mg(2+)
  Location: Cell membrane; Multi-pass membrane protein
  Function: Joins adenosylcobinamide-GDP and alpha-ribazole to generate adenosylcobalamin (Ado-cobalamin). Also synthesizes adenosylcobalamin 5'-phosphate from adenosylcobinamide-GDP and alpha-ribazole 5'-phosphate.
  Evidence for the pathway: by sequence model

Pathway: adenosylcobalamin biosynthesis (cofactor biosynthesis) in Alkaliphilus metalliredigens (strain QYMF).
